2 reactions in ModelSEED biochemistry, ordered through shared intermediates.

1. unnamed reaction (rxn48306): CELLULOSE <=> Cellotetraose
2. unnamed reaction (rxn46555): 3 H2O + Cellotetraose => 4 D-Glucose. dG'0 -9.8 +/- 2.0 kcal/mol (dGPredictor)

Name of this MetaCyc pathway: cellulose degradation I (cellulosome)
Classes: Cellulose Degradation; Glycan Degradation; Polysaccharide Degradation; Polymeric Compound Degradation; Glycan Pathways; Carbohydrate Degradation; Degradation/Utilization/Assimilation